Complex: Integrin alphav-beta5 complex
Organism: Mus musculus
Complex Portal accession: CPX-3131
Also called: alpha-v/beta-5 integrin complex; alphav-beta5 integrin complex
Assembly: Heterodimer

Cell adhesion, bi-directional signaling receptor which functions as a link between the extra-cellular matrix and the cytoskeleton. Receptor for vitronectin, cytotactin, fibronectin, fibrinogen, laminin, matrix metalloproteinase-2, osteopontin, osteomodulin, prothrombin, thrombospondin and von Willebrands Factor which it binds via the sequence R-G-D in the ligand.

Properties: Heterodimer of an alpha and a beta subunit. The alpha subunit is composed of an heavy and a light chain linked by a disulfide bond. The ligand-binding site forms in a region at the intersection of the integrin alpha-chain beta-propeller and the betaI domain, with the alpha chain being central in determining ligand specificity.

Gene Ontology: alphav-beta5 integrin complex (GO:0034684); transmembrane signaling receptor activity (GO:0004888); integrin-mediated signaling pathway (GO:0007229); cell-matrix adhesion (GO:0007160); wound healing, spreading of epidermal cells (GO:0035313)

Components:
Itgb5 (Integrin beta-5, UniProt O70309), 1 copy
Itgav (Integrin alpha-V, UniProt P43406), 1 copy

ChEMBL targets: CHEMBL4523628
Evidence: biological system reconstruction evidence based on orthology evidence used in manual assertion (ECO:0005544)
References: PMID 19693543, PMID 12297042